MNXR169207: reaction in the MetaNetX namespace

Reaction: GDP (MNXM1103285) + a neolactoside IV(3)-alpha-NeuNAc,III(3)-alpha-Fuc-nLc4Cer (MNXM163286) + H(+) (MNXM1) = GDP-beta-L-fucose (MNXM1364176) + a neolactoside IV(3)-alpha-NeuAc-nLc4Cer (MNXM163289)
Mass and charge balanced.
Compounds:
- GDP (MNXM1103285; chebi:58189), C10H12N5O11P2, charge -3, SMILES NC1=NC2=C(N=CN2[C@@H]2O[C@H](COP(=O)([O-])OP(=O)([O-])[O-])[C@@H](O)[C@H]2O)C(=O)N1
- a neolactoside IV(3)-alpha-NeuNAc,III(3)-alpha-Fuc-nLc4Cer (MNXM163286; chebi:90392), C47H76N3O35*2, charge -1, SMILES [*]C(=O)N[C@@H](CO[C@@H]1O[C@H](CO)[C@@H](O[C@@H]2O[C@H](CO)[C@H](O)[C@H](O[C@@H]3O[C@H](CO)[C@@H](O[C@@H]4O[C@H](CO)[C@H](O)[C@H](O[C@]5(C(=O)[O-])C[C@H](O)[C@@H](NC(C)=O)[C@H]([C@H](O)[C@H](O)CO)O5)[C@H]4O)[C@H](O[C@@H]4O[C@@H](C)[C@@H](O)[C@@H](O)[C@@H]4O)[C@H]3NC(C)=O)[C@H]2O)[C@H](O)[C@H]1O)[C@@H]([*])O
- H(+) (MNXM1; mnx:PROTON), H, charge 1, SMILES [H+]
- GDP-beta-L-fucose (MNXM1364176; chebi:57273), C16H23N5O15P2, charge -2, SMILES C[C@@H]1O[C@H](OP(=O)([O-])OP(=O)([O-])OC[C@H]2O[C@@H](N3C=NC4=C3N=C(N)NC4=O)[C@H](O)[C@@H]2O)[C@@H](O)[C@H](O)[C@@H]1O
- a neolactoside IV(3)-alpha-NeuAc-nLc4Cer (MNXM163289; chebi:90390), C41H66N3O31*2, charge -1, SMILES [*]C(=O)N[C@@H](CO[C@@H]1O[C@H](CO)[C@@H](O[C@@H]2O[C@H](CO)[C@H](O)[C@H](O[C@@H]3O[C@H](CO)[C@@H](O[C@@H]4O[C@H](CO)[C@H](O)[C@H](O[C@]5(C(=O)[O-])C[C@H](O)[C@@H](NC(C)=O)[C@H]([C@H](O)[C@H](O)CO)O5)[C@H]4O)[C@H](O)[C@H]3NC(C)=O)[C@H]2O)[C@H](O)[C@H]1O)[C@@H]([*])O

The same reaction in each source database:
- Rhea 48392: a neolactoside IV(3)-alpha-NeuAc-nLc4Cer + GDP-beta-L-fucose = a neolactoside IV(3)-alpha-NeuNAc,III(3)-alpha-Fuc-nLc4Cer + GDP + H(+)
